Pathway figure: The histidine biosynthetic pathway of Saccharomyces cerevisiae
Paper: A single SNP, G929T (Gly310Val), determines the presence of a functional and a non-functional allele of HIS4 in Candida albicans SC5314: Detection of the non-functional allele in laboratory strains. Jonathan Gómez-Raja, et al. Fungal Genet Biol. ;45(4):527-541. PMC2605509, F1

Caption: The histidine biosynthetic pathway of Saccharomyces cerevisiae. To the right of each biosynthetic step, the chromosomal location of each C. albicans orthologue is indicated.
